# 2,4-Dienoyl-CoA Reductase Deficiency
Organism: Homo sapiens
Source: DisGeNet, disease

Members (2):
DECR1, NADK2